EC 2.6.1.B19: dTDP-3-amino-3,6-dideoxy-D-glucose transaminase (BRENDA)

Li, Z.Z.; Riegert, A.S.; Goneau, M.F.; Cunningham, A.M.; Vinogradov, E.; Li, J.; Schoenhofen, I.C.; Thoden, J.B.; Holden, H.M.; Gilbert, M. Characterization of the dTDP-Fuc3N and dTDP-Qui3N biosynthetic pathways in Campylobacter jejuni 81116 (2017), Glycobiology, 27, 358-369 .
Organisms: Campylobacter jejuni
Protein: Q9ALS9
Reaction and mechanism: dTDP-3-amino-3,6-dideoxy-D-galactose + 2-oxoglutarate = dTDP-3-dehydro-6-deoxy-galactose + D-glutamate ((2)); dTDP-3-amino-3,6-dideoxy-D-glucose + 2-oxoglutarate = dTDP-3-dehydro-6-deoxy-D-glucose + D-glutamate ((1))
Substrates and products: dTDP-3-dehydro-6-deoxy-D-glucose + D-glutamate -> dTDP-3-amino-3,6-dideoxy-D-glucose + 2-oxoglutarate (the enzyme has the ability to function on substrates that differ in their stereochemistry about the C-4' carbon of the pyranose ring: dTDP-3-dehydro-6-deoxy-D-glucose and dTDP-3-dehydro-6-deoxy-galactose); dTDP-3-dehydro-6-deoxy-galactose + D-glutamate -> dTDP-3-amino-3,6-dideoxy-D-galactose + 2-oxoglutarate (the enzyme has the ability to function on substrates that differ in their stereochemistry about the C-4' carbon of the pyranose ring: dTDP-3-dehydro-6-deoxy-D-glucose and dTDP-3-dehydro-6-deoxy-galactose)
Function: metabolism (the enzyme is involved in the biosynthesis of dTDP-3-amino-3,6-dideoxy-D-galactose and dTDP-3-amino-3,6-dideoxy-D-glucose)
pH optimum: 7.5 (assay at)
Temperature optimum: 37 °C (assay at)
Cloning: expressed in Escherichia coli
Names used: WlaRG

Holden, K.M.; Gilbert, M.; Coloe, P.J.; Li, J.; Fry, B.N. The role of WlaRG, WlaTB and WlaTC in lipooligosaccharide synthesis by Campylobacter jejuni strain 81116 (2012), Microb. Pathog., 52, 344-352 .
Organisms: Campylobacter jejuni 81116
Natural substrates and products: dTDP-3-dehydro-6-deoxy-D-glucose + D-glutamate -> dTDP-3-amino-3,6-dideoxy-D-glucose + 2-oxoglutarate (the enzyme is involved in lipooligosaccharide synthesis. Campylobacter jejuni produces a range of glycans including lipooligosaccharide, an important virulence factor); dTDP-3-dehydro-6-deoxy-galactose + D-glutamate -> dTDP-3-amino-3,6-dideoxy-D-galactose + 2-oxoglutarate (the enzyme is involved in lipooligosaccharide synthesis. Campylobacter jejuni produces a range of glycans including lipooligosaccharide, an important virulence factor)
Substrates and products: dTDP-3-dehydro-6-deoxy-D-glucose + D-glutamate -> dTDP-3-amino-3,6-dideoxy-D-glucose + 2-oxoglutarate; dTDP-3-dehydro-6-deoxy-galactose + D-glutamate -> dTDP-3-amino-3,6-dideoxy-D-galactose + 2-oxoglutarate
Function: malfunction (the wlaRG mutant is non-motile and aflagellate. The wlaRG mutant displays reduced adherence to chicken embryo fibroblasts. The mutant strain is less invasive of human cells than the wild-type strain); metabolism (the enzyme is involved in lipooligosaccharide synthesis. Campylobacter jejuni produces a range of glycans including lipooligosaccharide, an important virulence factor); physiological function (the enzyme is involved in lipooligosaccharide synthesis. Campylobacter jejuni produces a range of glycans including lipooligosaccharide, an important virulence factor)
Names used: WlaRG

Dow, G.T.; Gilbert, M.; Thoden, J.B.; Holden, H.M. Structural investigation on WlaRG from Campylobacter jejuni A sugar aminotransferase (2017), Protein Sci., 26, 586-599 .
Organisms: Campylobacter jejuni
Protein: Q9ALS9 (Penner serotype HS)
Natural substrates and products: dTDP-3-dehydro-6-deoxy-D-galactose + D-glutamate -> dTDP-3-amino-3,6-dideoxy-D-galactose + 2-oxoglutarate; dTDP-3-dehydro-6-deoxy-D-glucose + D-glutamate -> dTDP-3-amino-3,6-dideoxy-D-glucose + 2-oxoglutarate
Cofactors: pyridoxal 5'-phosphate
Function: analysis of external aldimine structures of WlaRG solved in the presence of either dTDP-3-amino-3,6-dideoxy-D-galactose or dTDP-3-amino-3,6-dideoxy-D-glucose; physiological function (Campylobacter jejuni 81116 (Penner serotype HS:6) lipoglycan contains two dideoxyhexosamine residues, and this strain can synthesize both dTDP-3-acetamido-3,6-dideoxy-D-glucose and dTDP-3-acetamido-3,6-dideoxy-D-galactose involving enzyme WlaRG, which plays a key role in the production of these unusual sugars by functioning as a pyridoxal 5'-phosphate dependent aminotransferase activity)
Variants: K184A (site-directed mutagenesis, structure comparison)
Crystal structure: purified enzyme in apoform and in complex with dTDP-3-amino-3,6-dideoxy-D-galactose, dTDP-3-acetamido-3,6-dideoxy-D-galactose, and dTDP-3-amino-3,6-dideoxy-D-glucose, hanging drop vapor diffusion method, apoenzyme crystals are grown from 100 mM MOPS, pH 7.0, and 15-18% PEG 3350, at room temperature. Internal aldimine are grown from 100 mM MOPS, pH 7.0, 17-19% PEG 3350, 200 mM KCl, and 1 mM PLP, at room temperature. Crystals of dTDP-Qui3N external aldimine complex are grown from 100 mM MOPS, pH 7.0, 12-15% PEG, 10 mM dTDP-Qui3N, and 1 mM PLP, at room temperature. Crystals of the K184A variant in the presence of dTDP-Qui3N are grown from 100 mM HEPES, pH 7.5, 18-21% PEG 5000, 10 mM dTDP-Qui3N, 200 mM KCl, and 1 mM PLP, at room temperature. Crystals of the K184A variant in the presence of dTDP-Fuc3N are grown from 100 mM MOPS, pH 7.0, 13-17% PEG 5000, 10 mM dTDP-Fuc3N, and 1 mM PLP, at room temperature. X-ray diffraction structure determination and analysis at 1.45-1.7 A resolution
Names used: WlaRG